Curated chemical-gene interactions, Comparative Toxicogenomics Database
Organism: Sus scrofa

The compound results in decreased activity of protein:
- CASP3 (PMID 18632727)

Compound: cadmium selenide (MeSH C058667)
